heme b biosynthesis IV (Gram-positive bacteria)

Organisms with evidence: Escherichia coli str. K-12 substr. MG1655, Homo sapiens, Nicotiana tabacum, Mus musculus, Bacillus subtilis subsp. subtilis str. 168, Cereibacter sphaeroides
Source: MetaCyc
The source copy stores no step order; order and directions below are inferred from shared metabolites.

Reactions in order:
1. uroporphyrinogen-III + 4 H+ => coproporphyrinogen III + 4 CO2 (EC 4.1.1.37; UROGENDECARBOX-RXN)
   enzyme: uroporphyrinogen decarboxylase [Escherichia coli], encoded by hemE (b3997); located in cytosol
   enzyme: uroporphyrinogen decarboxylase [Homo sapiens], encoded by UROD (P06132)
   enzyme: uroporphyrinogen decarboxylase, gene not recorded; inhibited by N-ethylmaleimide, coproporphyrin I, uroporphyrin III, Cu2+, uroporphyrin I, Hg2+, porphobilinogen, phenylglyoxal, coproporphyrin III, iodoacetamide, haematoporphyrin IX
   enzyme: uroporphyrinogen decarboxylase [Nicotiana tabacum], encoded by UROD (Q42967); located in chloroplast stroma
   enzyme: uroporphyrinogen-III decarboxylase [Mus musculus], encoded by Urod (P70697)
   enzyme: uroporphyrinogen III decarboxylase [Bacillus subtilis], encoded by hemE (BSU10120); located in cytosol
   enzyme: uroporphyrinogen decarboxylase [Cereibacter sphaeroides], encoded by hemE
2. coproporphyrinogen III + 3 oxygen => coproporphyrin III + 3 hydrogen peroxide (EC 1.3.3.15; RXN-17517)
   enzyme: coproporphyrinogen III oxidase (coproporphyrin-forming) [Bacillus subtilis], encoded by hemY (BSU10140); cofactors: FAD; inhibited by (Z,Z)-bilirubin-IX α (competitive), hemin (competitive), (Z,Z)-biliverdin-IX α (competitive); located in cytosol
3. coproporphyrin III + Fe2+ => Fe-coproporphyrin III + 2 H+ (EC 4.99.1.9; RXN-17518)
   enzyme: coproporphyrin ferrochelatase [Bacillus subtilis], encoded by hemH (BSU10130); located in cytosol
4. Fe-coproporphyrin III + hydrogen peroxide + H+ => harderoheme III + CO2 + 2 H2O (RXN-19755)
   enzyme: coproheme III oxidative decarboxylase [Bacillus subtilis], encoded by hemQ (BSU37670)
5. harderoheme III + hydrogen peroxide + H+ => protoheme + CO2 + 2 H2O (RXN-19756)
   enzyme: coproheme III oxidative decarboxylase [Bacillus subtilis], encoded by hemQ (BSU37670)

Genes (6): hemE, UROD, Urod, hemY, hemH, hemQ

Identifier: PWY-7766
Pathway class: Heme b Biosynthesis
Expected taxonomic range: Bacillota; Actinobacteria
